MNXR117596: Pus10

Reaction: a pseudouridine54 in tRNA (MNXM13183) = a uridine54 in tRNA (MNXM9193)
Mass and charge balanced.
Compounds:
- a pseudouridine54 in tRNA (MNXM13183; metacycM:tRNA-pseudouridine-54), C9H10N2O12P2*2, charge -2, SMILES [*]OP(=O)([O-])OC[C@H]1O[C@@H](C2=CNC(=O)NC2=O)[C@H](O)[C@@H]1OP(=O)([O-])O[*]
- a uridine54 in tRNA (MNXM9193; metacycM:tRNA-with-uridine-54), C9H10N2O12P2*2, charge -2, SMILES [*]OP(=O)([O-])OC[C@H]1O[C@@H](N2C=CC(=O)NC2=O)[C@H](O)[C@@H]1OP(=O)([O-])O[*]
EC numbers: 5.4.99; 5.4.99.-

The same reaction in each source database:
- MetaCyc RXN-12501 (Pus10; Pus4; TruB; YNL292w (gene name); aCbf5; psi55 synthase; psi55 tRNA pseudouridine synthase; tRNA pseudouridine 55 synthase; tRNA pseudouridine55 synthase; tRNA-uridine54/55 uracil mutase; tRNA-uridine55 uracil mutase; tRNA:pseudouridine-55 synthase; tRNA:psi55 synthase; tRNA:psi55-synthase; tRNApsi 55 synthase): a uridine54 in tRNA => a pseudouridine54 in tRNA
- ModelSEED rxn22953 (tRNA:pseudouridine-55 synthase; Pus10; Pus4; RXN-12501.c; TruB; YNL292w (gene name); aCbf5; psi55 synthase; psi55 tRNA pseudouridine synthase; tRNA pseudouridine 55 synthase; tRNA pseudouridine54 synthase; tRNA pseudouridine55 synthase; tRNA-uridine54/55 uracil mutase; tRNA-uridine55 uracil mutase; tRNA:psi55 synthase; tRNA:psi55-synthase; tRNApsi 55 synthase): tRNA-with-uridine-54 = tRNA-pseudouridine-54
